Cyclophosphamide
Cricetulus griseus, Comparative Toxicogenomics Database, MeSH D003520

Effects on cell and tissue processes:
- Cyclophosphamide affects cell cycle, in Lung, Fibroblasts, Cell Line (PMID 2492079)
- [[Phenobarbital co-treated with beta-Naphthoflavone] results in increased metabolism of Cyclophosphamide] which results in increased cellular response to DNA damage stimulus, in Lung, Fibroblasts, Cell Line (PMID 30842367)
- [[Phenobarbital co-treated with beta-Naphthoflavone] results in increased metabolism of Cyclophosphamide] which results in increased micronucleus organization, in Lung, Fibroblasts, Cell Line (PMID 30842367)
- Cyclophosphamide metabolite results in increased programmed DNA elimination by chromosome breakage, in Lung, Cell Line (PMID 30439388)
